Organism: Homo sapiens
Source: UniProt family, family

Members (3):
- NANOG, NANOGP1, NANOGP8

Category: Nanog homeobox